Organism: Methanocella arvoryzae (strain DSM 22066 / NBRC 105507 / MRE50)

Sub-pathway: protein N(6)-(lipoyl)lysine from octanoyl-[acyl-carrier-protein]
Step 2 of 2: Lipoyl synthase, gene lipA (UNCMA_03690), UniProt Q0W150, EC 2.8.1.8
  [[Fe-S] cluster scaffold protein carrying a second [4Fe-4S](2+) cluster] + N(6)-octanoyl-L-lysyl-[protein] + 2 oxidized [2Fe-2S]-[ferredoxin] + 2 S-adenosyl-L-methionine + 4 H(+) = [[Fe-S] cluster scaffold protein] + N(6)-[(R)-dihydrolipoyl]-L-lysyl-[protein] + 4 Fe(3+) + 2 hydrogen sulfide + 2 5'-deoxyadenosine + 2 L-methionine + 2 reduced [2Fe-2S]-[ferredoxin] [RHEA:16585]
  Cofactors: [4Fe-4S] cluster
  Location: Cytoplasm
  Function: Catalyzes the radical-mediated insertion of two sulfur atoms into the C-6 and C-8 positions of the octanoyl moiety bound to the lipoyl domains of lipoate-dependent enzymes, thereby converting the octanoylated domains into lipoylated derivatives.
  Evidence for the pathway: by sequence model

Pathway: protein lipoylation via endogenous pathway (protein modification) in Methanocella arvoryzae (strain DSM 22066 / NBRC 105507 / MRE50).
